Reaction: H2O + 2'-Deoxycytidine 3',5'-bisphosphate <-> Phosphate + dCMP (SABIO-RK)
MetaNetX Reaction: MNXR172183

Chromobacterium violaceum: 3',5'-nucleoside bisphosphate phosphatase (EC 3.1.3.97), CV_1693 (Q7NXD4). Source: Prospecting for unannotated enzymes: discovery of a 3',5'-nucleotide bisphosphate phosphatase within the amidohydrolase superfamily (PMID 24401123).
  - 2'-Deoxycytidine 3',5'-bisphosphate + H2O => Phosphate + dCMP; pH 7.5, 30 °C; Km(2'-Deoxycytidine 3',5'-bisphosphate) 2.6e-05 ± 3e-06 M, kcat/Km(2'-Deoxycytidine 3',5'-bisphosphate) 3.6e+05 ± 5e+04 M^-1 s^-1, kcat 9.4 ± 0.3 s^-1